# Endothelin-2
KEGG compound C16012

## Properties
  Sequence: Cys Ser Cys Ser Ser Trp Leu Asp Lys Glu Cys Val Tyr Phe Cys His Leu Asp Ile Ile Trp (Disulfide bridge: 1-15; 3-11)
  Type: Peptide
  Organism: Homo sapiens

## Classification
  Compounds with biological roles > Hormones and transmitters > Peptide hormones > Endothelin
  Bioactive peptides > Cardiovascular peptides > Endothelin

## Cross-references
  PubChem: 47205323
  ChEBI: 80242
  NIKKAJI: J353.319K J367.433I
